CD274 (Homo sapiens): relations recorded in PhosphoSitePlus

CD274 has its phosphorylation controlled by CSNK2A1 [PMID 27251275, 35385574, 38007240]; GSK3A [PMID 20164059, 22424773, 23312004, 23911959, 24719451, 27251275 and 2 more]; GSK3B [PMID 27572267]; JAK1 [PMID 31305264]; NEK2 [PMID 34315872]; PRKAA1 [PMID 20164059, 22424773, 23312004, 23911959, 24719451, 27251275 and 4 more].